Pathway figure: Mechanism underlying MEKi+RT treatment-mediated activation of anti-tumor immunity
Paper: Impact of MEK inhibition on T-cell infiltration and function after radiotherapy in KRAS-mutant lung cancer. Yawen Zheng, et al. Front Immunol. 2025 Nov 24;16(NA). PMC12682748, F8
Text mining of the figure suggests these Homo sapiens genes: CXCL10, KRAS, ATM, TBK1, CGAS
Text mining of the figure suggests these Mus musculus genes: Cxcl10, Kras, Atm, Tbk1, Cgas

Caption: The mechanism underlying MEKi+RT treatment-mediated activation of anti-tumor immunity. In KRAS-mutated lung cancer, the administration of trametinib in combination with RT results in the inhibition of the downstream MEK-ERK signaling pathway, impacts CHK2 phosphorylation, and induces increased DNA damage. Consequently, the generation of additional double-stranded DNA may facilitate the activation of the cGAS-STING pathway. This activation stimulates the transcription factor NF-κB, leading to an upregulation of CXCL10 expression. CXCL10 promotes the infiltration of T cells into the tumor microenvironment, thereby enhancing anti-tumor immunity. CHK2, checkpoint kinase 2; cGAS-STING, cyclic GMP–AMP synthase-stimulator of interferon genes; CXCL, C-X-C motif chemokine ligand; MEK inhibitor; RT, radiotherapy
